Candidate Homo sapiens genes, from OCR of the figure and alias matching: HGF, EGFR, MOG, CDCP1, SRC, AXL, ILK, JAK2, PXN, GSK3B, STAT3, YAP1, CTNNB1

Caption: Overview of the role of the biomarkers explored in the study on EGFR signaling. EGFR activating mutations located in the EGFR tyrosine kinase domain enhance cell growth and invasion via tyrosine phosphorylation and lead to the activation of mitogen-activated protein kinase (MAPK), signal transducer and activator of transcription 3 (STAT3) and phosphatidylinositol 3-kinase (PI3K)-AKT pathways. Src homology 2 domain-containing phosphatase 2 (SHP2), a widely expressed cytoplasmic tyrosine phosphatase with two src homology (SH)2 domains, plays an essential role in most receptor-tyrosine kinase (RTK) signaling pathways. SHP2 function is required for MAPK pathway and activation of its downstream transcriptional targets. SHP2 activates several Src family kinases (SFKs), including Src as top hit. STAT3 can be activated not only by growth factor receptors, like EGFR, but also by interleukins, like IL-6. IL-6 is a glycoprotein which first binds to a-chain (IL-6R) and then recruits the b-chain (gp130) of the receptor. Subsequently, the IL-6/IL-6R complex initiates homodimerization of gp130, activates a cytoplasmic tyrosine kinase bound to gp130 and triggers signaling cascades through Janus-like kinase (JAK) and Src kinase. JAK2 mediates STAT3 phosphorylation and activation. The integrin-linked kinase (ILK) pathway activates beta-catenin (CTNNB1) signaling. ILK phosphorylates glycogen synthase kinase 3 (GSK3B) on serine 9 to inhibit its activity and induces the translocation of CTNNB1 into the nucleus. CTNNB1 regulates epithelial-mesenchymal transition (EMT). ILK expression is associated with IL-6 expression and can play an important role in mediating IL-6 function in EGFR-mutation positive lung cancer cells. Independently of STAT3, gp130 activates the Yes-Associated Protein (YAP1) oncoprotein through direct association with SFKs. Upon Src activation, several downstream Src binding partners are targeted for phosphorylation, including paxillin (PXN) on tyrosine 118. The tumor microenvironment-derived ligand hepatocyte growth factor (HGF) induces inter-receptor cross-talk of MET with (CUB) domain-containing protein-1 (CDCP1) or AXL.
Paper: Integrin-linked kinase (ILK) and src homology 2 domain-containing phosphatase 2 (SHP2): Novel targets in EGFR-mutation positive non-small cell lung cancer (NSCLC). Niki Karachaliou, et al. EBioMedicine. 2019 Jan;39:207-214. PMC6354556, F1
Pathway figure: Role of the biomarkers explored in the study on EGFR signaling
